Alitretinoin
Homo, Comparative Toxicogenomics Database, MeSH D000077556

Alitretinoin results in increased expression of mRNA:
- CYP11A1 (PMID 19744992)
